Pathway figure: BDNF‐TrkB‐rACC signal pathway flow chart
Paper: Neuroplasticity‐Driven Mechanisms and Therapeutic Targets in the Anterior Cingulate Cortex in Neuropathic Pain. Haibing Xiong, et al. Brain Behav. 2026 Apr;16(4). PMC13080107, F1

Caption: BDNF‐TrkB‐rACC signal pathway flow chart. Solid arrows indicate experimentally supported signaling relationships in preclinical studies; dashed arrows indicate proposed or indirect interactions with limited direct validation in human neuropathic pain. Akt, protein kinase B; BDNF, brain‐derived neurotrophic factor; ERK, extracellular regulated protein kinases; k‐252a, antibiotic k‐252a; MAPK, mitogen‐activated protein kinase; PI3K, phosphatidylinositide 3‐kinase; PLCγ, phospholipase C‐gamma; rACC, rostral anterior cingulate cortex; TrkB, tyrosine kinase receptor B
